# Lactation
Organism: Homo sapiens
Source: UniProt keyword, keyword

Members (4):
- DDR1, ERBB4, PRL, STAT5A